# zinc fingers and homeoboxes protein 3
KEGG ortholog K24881
Symbol: ZHX3

Functional classification
  KEGG Orthology (KO) > Brite Hierarchies > Protein families: genetic information processing > Transcription factors
  Transcription factors > Eukaryotic type > Helix-turn-helix > Homeo domain ZF

Genes in model organisms
  Homo sapiens (human): ZHX3
  Mus musculus (house mouse): Zhx3
  Rattus norvegicus (rat): Zhx3
  Danio rerio (zebrafish): zhx3a, zhx3b

References
  Yamada K et al. Analysis of zinc-fingers and homeoboxes (ZHX)-1-interacting proteins: molecular cloning and characterization of a member of the ZHX family, ZHX3. Biochem J 373:167-78 (2003) PMID:12659632
